# Csnk2a1 (casein kinase 2 alpha 1)

Organism: Canis lupus familiaris
Source: PhosphoSitePlus kinase-substrate dataset
Notation: residue and position, then seven residues on each side, with modifiable residues in lower case

Substrates (1):
- CASQ2 (calsequestrin 2): S397 DDDDGNNsDEEsNDD (in vivo and in vitro, rat kinase); S405 DEEsNDDsDDDDE__ (in vivo and in vitro, rat kinase); S401 GNNsDEEsNDDsDDD (in vivo and in vitro, rat kinase)
